Reaction: 2-(acetamidomethylene)-3-(hydroxymethyl)succinate + NADP(+) = 5-pyridoxate + O2 + NADPH
Mass and charge balanced.
Compounds:
- 2-(acetamidomethylene)-3-(hydroxymethyl)succinate (MNXM1371405; chebi:19418), C8H9NO6, charge -2, SMILES CC(=O)NC=C(C(=O)[O-])C(CO)C(=O)[O-]
- NADP(+) (MNXM5; chebi:58349), C21H25N7O17P3, charge -3, SMILES NC(=O)C1=CC=C[N+]([C@@H]2O[C@H](COP(=O)([O-])OP(=O)([O-])OC[C@H]3O[C@@H](N4C=NC5=C4N=CN=C5N)[C@H](OP(=O)([O-])[O-])[C@@H]3O)[C@@H](O)[C@H]2O)=C1
- 5-pyridoxate (MNXM3190; chebi:30960), C8H8NO4, charge -1, SMILES CC1=NC=C(C(=O)[O-])C(CO)=C1O
- O2 (MNXM735438; chebi:15379), O2, charge 0, SMILES O=O
- NADPH (MNXM738702; chebi:57783), C21H26N7O17P3, charge -4, SMILES NC(=O)C1=CN([C@@H]2O[C@H](COP(=O)([O-])OP(=O)([O-])OC[C@H]3O[C@@H](N4C=NC5=C4N=CN=C5N)[C@H](OP(=O)([O-])[O-])[C@@H]3O)[C@@H](O)[C@H]2O)C=CC1

The same reaction in each source database:
- Rhea: 5-pyridoxate + NADPH + O2 = 2-(acetamidomethylene)-3-(hydroxymethyl)succinate + NADP(+)

Names: 5-pyridoxate monooxygenase
EC numbers: 1.14.13.241 (5-pyridoxate monooxygenase)
Source identifiers: Rhea 11152
MetaNetX MNXR195770
